A KEGG ortholog group

[Pathways]
Mycolic acid biosynthesis (map00074)

Name of this ortholog: cyclopropane mycolic acid synthase CmaA2
KEGG ortholog K26596
Symbol: cmaA2

[Genes in model organisms]
Mycobacterium tuberculosis H37Rv: cmaA2

[Cross-references]
COG: COG2230

[References]
George KM et al. The biosynthesis of cyclopropanated mycolic acids in Mycobacterium tuberculosis. Identification and functional analysis of CMAS-2. J Biol Chem 270:27292-8 (1995) PMID:7592990
PaweLczyk J and Kremer L. The Molecular Genetics of Mycolic Acid Biosynthesis. Microbiol Spectr 2:MGM2-0003-2013 (2014) doi:10.1128/microbiolspec.MGM2-0003-2013
Glickman MS et al. The Mycobacterium tuberculosis cmaA2 gene encodes a mycolic acid trans-cyclopropane synthetase. J Biol Chem 276:2228-33 (2001) doi:10.1074/jbc.C000652200
